Subunit: DDB1
Organism: Homo sapiens

Complexes listed under this subunit:
- DDB1 x4 [PDB; PDB:2b5n]
- DDB1, WDTC1 [PDB; PDB:3i7n]
- DDB1, DCAF6 [PDB; PDB:3i7o]
- DDB1, DCAF5 [PDB; PDB:3i89]
- DDB1, DCAF4 [PDB; PDB:3i8c]
- DDB1, AMBRA1 [PDB; PDB:8wqr]
- EDVP: UBR5, DDB1, DCAF1 [SIGNOR]
- DDB1 x2, DDA1 x2 [PDB; PDB:6dsz]
- DDB1, DET1, DDA1 [PDB; PDB:9dhd]
- VAV1, DDB1, CRBN [PDB; PDB:9nfr]
- MTOR, DDB1, CRBN [PDB; PDB:9ngt]
- DDB1 x2, DCAF8 x2 [PDB; PDB:3i8e]
- DDB1, DCAF5, DDA1 [PDB; PDB:8tl6]
- PTPN2, DDB1, CRBN [PDB; PDB:8uh6]
- DDB1, PPIL4, CRBN [PDB; PDB:9dwv]
- PDE6D, DDB1, CRBN [PDB; PDB:9dww]
- CUL4B, DDB1, DCAF1 [KEGG-MEDICUS]
- CUL4A, DDB1, DCAF1 [KEGG-MEDICUS]
- BRD4, DDB1, DCAF16 [PDB; PDB:8ov6]
- CCND1, DDB1, AMBRA1 [PDB; PDB:9ivd]
- MAGEA3, DDB1, DCAF12 [PDB; PDB:8t9a]
- ERCC8, DDB1 [PDB; PDB:6fcv, PDB:4a11]
- DDB1, DCAF12 [PDB; PDB:3i7p, PDB:8ajn]
- CCNE1, CDK2, DDB1, CRBN [PDB; PDB:9d0w]
- BRD4, DDB1, DDA1, DCAF16 [PDB; PDB:8g46]
- ERCC8, DDB1, UVSSA, DDA1 [PDB; PDB:8qh5]
- DDB1, DET1, UBE2E2, DDA1 [PDB; PDB:9bjz]
- DDB1, NEK7, CRBN [PDB; PDB:9nfq, PDB:9h59]
- DDB1 x2, CRBN x2, ZNF692 x2 [PDB; PDB:6h0g]
- DDB1 x2, DCAF1 x2 [PDB; PDB:6zue, PDB:7v7b]
- DDB1 x2, Q53SU9 x2, CRBN x2 [PDB; PDB:7u8f]
- CSA-DDB1-CUL4A : ERCC8, CUL4A, DDB1 [SPIKE]
- CCT5, DDB1, DCAF12 [PDB; PDB:8ajm, PDB:8ajo]
- DDB1, DCAF15, DDA1 [PDB; PDB:8rox, PDB:8roy]
- GSPT1 x2, DDB1 x2, CRBN x2 [PDB; PDB:6xk9, PDB:5hxb]
- DDB1 x4, CRBN x4, IKZF2 x4 [PDB; PDB:7lps, PDB:8dey]
- CSNK1A1 x2, DDB1 x2, CRBN x2 [PDB; PDB:5fqd, PDB:8g66]
- WIZ x2, DDB1 x2, CRBN x2 [PDB; PDB:8tzx, PDB:9djt, PDB:9djx]
- CUL4A-DDB1-EED complex: EED, CUL4A, DDB1 [CORUM; PMID 17041588]
- CUL4B-DDB1-TLE2 complex: TLE2, CUL4B, DDB1 [CORUM; PMID 17041588]
- CUL4A-DDB1-WDR5 complex: WDR5, CUL4A, DDB1 [CORUM; PMID 17041588]
- CUL4B-DDB1-TLE1 complex: TLE1, CUL4A, DDB1 [CORUM; PMID 17041588]
- CUL4B-DDB1-TLE3 complex: TLE3, CUL4B, DDB1 [CORUM; PMID 17041588]
- CUL4B-DDB1-WDR26 complex: CUL4B, DDB1, WDR26 [CORUM; PMID 17041588]
- CUL4A-DDB1-RBBP5 complex: CUL4A, RBBP5, DDB1 [CORUM; PMID 17041588]
- CUL4A-DDB1-WDR5B complex: CUL4A, DDB1, WDR5B [CORUM; PMID 17041588]
- CUL4A-DDB1-WDR61 complex: CUL4A, DDB1, SKIC8 [CORUM; PMID 17041588]
- CUL4B-DDB1-GRWD1 complex: CUL4B, DDB1, GRWD1 [CORUM; PMID 17041588]
- CUL4A-DDB1-WDR57 complex: CUL4A, DDB1, SNRNP40 [CORUM; PMID 17041588]
- CUL4A-DDB1-DTL complex: CUL4A, DDB1, DTL [CORUM, SPIKE; PMID 16861906]
- BRD4, DDB1, CRBN [PDB; PDB:6bnb, PDB:6bn9, PDB:6bn7, PDB:6bn8, PDB:6boy]
- DDB1 x2, CRBN x2, SALL4 x2 [PDB; PDB:6uml, PDB:8u17, PDB:8u16, PDB:8u15]
- HT_DM_Cluster212: DDB1, BRWD3, WDR17, PHIP, BRWD1, DTL [Compleat; PMID 22036573]
- CUL4B-DDB1-DTL-CSN complex: COPS2, GPS1, CUL4B, DDB1, DTL [CORUM, Compleat; PMID 16861906]
- IKZF1 x4, DDB1 x4, CRBN x4 [PDB; PDB:8d7z, PDB:8d80, PDB:6h0f, PDB:8tnr, PDB:8tnq, PDB:8tnp]
- Ubiquitin E3 ligase (DDB1, DYRK2, EDD, VPRBP): UBR5, DDB1, DYRK2, DCAF1 [CORUM; PMID 19287380]
- Ubiquitin E3 ligase (DDIT4, DDB1, BTRC, CUL4A): CUL4A, DDB1, DDIT4, BTRC [CORUM; PMID 19557001]
- DDB1, CRBN [PDB; PDB:9fjx, PDB:4tz4, PDB:5v3o, PDB:8cvp, PDB:8ojh, PDB:8d7v, PDB:8d7y, PDB:8d7x]
- RBM39, DDB1, DCAF15 x2, DDA1 [PDB; PDB:6pai, PDB:6sj7, PDB:6ue5, PDB:6q0r, PDB:6ud7, PDB:6q0w, PDB:6q0v]
- SF3b complex: SF3B1, SF3B2, SF3B3, SF3B4, DDB1, PABPC1L2A x2, PHF5A, MAPK1IP1L, SF3B5 [Compleat; PMID 15565172]
- CCNK x3, DDB1 x3, CDK12 x3 [PDB; PDB:8buj, PDB:8bub, PDB:8bus, PDB:8bu1, PDB:8buk, PDB:8bu7, PDB:8bu9, PDB:8bua]
- CUL4 RING ubiquitin ligase complex: DCAF7, CUL4A, DDB1, DCAF6, DCAF17, DCAF10, DCAF12, DCAF8, DCAF11, DCAF4, FBXW5, DCAF5, DCAF13, DCAF16 [Compleat; PMID 18381890, 16949367]
- DDB2/DDB1: DDB1 x3, DDB2 x3 [CORUM, Compleat, ComplexPortal, PDB, SIGNOR, SPIKE, hu.MAP2; PMID 19109893, 22822215, 14755292, 19966799, 16223728; PDB:3i7l, PDB:4e5z, PDB:3ei4, PDB:4e54]